PIGZ, uncharacterized LOC708159 (Macaca mulatta)
================================================

Lipid-related gene in the LIPID MAPS Proteome Database (LMP014558). Gene ID 708159.

Alternate names: uncharacterized LOC708159;
Map Location: chromosome:2